# Targets of RGR1 (part 1 of 2)

Organism: Saccharomyces cerevisiae S288C
Source: Saccharomyces Genome Database

Targets (408):
- VPS8 (YAL002W), CORVET complex membrane-binding subunit VPS8: chromatin immunoprecipitation-chip, cellular response to heat
- EFB1 (YAL003W), translation elongation factor 1 subunit beta: chromatin immunoprecipitation-chip, cellular response to heat
- SSA1 (YAL005C), Hsp70 family ATPase SSA1: chromatin immunoprecipitation-chip, cellular response to heat
- SNC1 (YAL030W), SNAP receptor SNC1: chromatin immunoprecipitation-chip, cellular response to heat
- CDC19 (YAL038W), pyruvate kinase CDC19: chromatin immunoprecipitation-chip, cellular response to heat
- AIM2 (YAL049C), protein AIM2: chromatin immunoprecipitation-chip, cellular response to heat
- ACS1 (YAL054C), acetate--CoA ligase 1: chromatin immunoprecipitation-chip, cellular response to heat
- SCT1 (YBL011W), bifunctional glycerol-3-phosphate/glycerone-phosphate O-acyltransferase SCT1: chromatin immunoprecipitation-chip, cellular response to heat
- YBL028C, ribosome biogenesis protein: chromatin immunoprecipitation-chip, cellular response to heat
- YBL029C-A, uncharacterized protein: chromatin immunoprecipitation-chip, cellular response to heat
- RIB1 (YBL033C), GTP cyclohydrolase II: chromatin immunoprecipitation-chip, cellular response to heat
- STU1 (YBL034C), Stu1p: chromatin immunoprecipitation-chip, cellular response to heat
- GAL10 (YBR019C), bifunctional UDP-glucose 4-epimerase/aldose 1-epimerase: chromatin immunoprecipitation-chip, cellular response to heat
- EDS1 (YBR033W), Eds1p: chromatin immunoprecipitation-chip, cellular response to heat
- MNC1 (YBR056W-A), Mnc1p: chromatin immunoprecipitation-chip, cellular response to heat
- TIP1 (YBR067C), putative lipase: chromatin immunoprecipitation-chip, cellular response to heat
- BAP2 (YBR068C), branched-chain amino acid permease BAP2: chromatin immunoprecipitation-chip, cellular response to heat
- ALG14 (YBR070C), N-acetylglucosaminyldiphosphodolichol N-acetylglucosaminyltransferase anchoring subunit ALG14: chromatin immunoprecipitation-chip, cellular response to heat
- YBR071W, uncharacterized protein: chromatin immunoprecipitation-chip, cellular response to heat
- UBC4 (YBR082C), E2 ubiquitin-conjugating protein UBC4: chromatin immunoprecipitation-chip, cellular response to heat
- YBR085C-A, uncharacterized protein: chromatin immunoprecipitation-chip, cellular response to heat
- FES1 (YBR101C), Hsp70 nucleotide exchange factor FES1: chromatin immunoprecipitation-chip, cellular response to heat
- VID24 (YBR105C), glucose-induced degradation complex subunit VID24: chromatin immunoprecipitation-chip, cellular response to heat
- SND3 (YBR106W), Snd3p: chromatin immunoprecipitation-chip, cellular response to heat
- TEF2 (YBR118W), translation elongation factor EF-1 alpha: chromatin immunoprecipitation-chip, cellular response to heat
- CBP6 (YBR120C), Cbp6p: chromatin immunoprecipitation-chip, cellular response to heat
- VMA2 (YBR127C), H(+)-transporting V1 sector ATPase subunit B: chromatin immunoprecipitation-chip, cellular response to heat
- TBS1 (YBR150C), Tbs1p: chromatin immunoprecipitation-chip, cellular response to heat
- SSE2 (YBR169C), adenyl-nucleotide exchange factor SSE2: chromatin immunoprecipitation-chip, cellular response to heat
- FZO1 (YBR179C), mitofusin: chromatin immunoprecipitation-chip, cellular response to heat
- YBR182C-A, uncharacterized protein: chromatin immunoprecipitation-chip, cellular response to heat
- YPC1 (YBR183W), phytoceramidase: chromatin immunoprecipitation-chip, cellular response to heat
- PGI1 (YBR196C), glucose-6-phosphate isomerase: chromatin immunoprecipitation-chip, cellular response to heat
- YBR196C-A, uncharacterized protein: chromatin immunoprecipitation-chip, cellular response to heat
- YBR196C-B, uncharacterized protein: chromatin immunoprecipitation-chip, cellular response to heat
- MCM7 (YBR202W), DNA replication licensing factor MCM7: chromatin immunoprecipitation-chip, cellular response to heat
- AME1 (YBR211C), Ame1p: chromatin immunoprecipitation-chip, cellular response to heat
- TDP1 (YBR223C), tyrosyl-DNA phosphodiesterase 1: chromatin immunoprecipitation-chip, cellular response to heat
- ROT2 (YBR229C), glucan 1,3-alpha-glucosidase ROT2: chromatin immunoprecipitation-chip, cellular response to heat
- PBP2 (YBR233W), telomere maintenance protein PBP2: chromatin immunoprecipitation-chip, cellular response to heat
- AAG1 (YBR238C), TORC1-signaling effector AAG1: chromatin immunoprecipitation-chip, cellular response to heat
- REI1 (YBR267W), Rei1p: chromatin immunoprecipitation-chip, cellular response to heat
- SSH1 (YBR283C), Ssh1p: chromatin immunoprecipitation-chip, cellular response to heat
- YBR287W, uncharacterized protein: chromatin immunoprecipitation-chip, cellular response to heat
- BUD3 (YCL014W), Bud3p: chromatin immunoprecipitation-chip, cellular response to heat
- YCL021W-A, uncharacterized protein: chromatin immunoprecipitation-chip, cellular response to heat
- AGP1 (YCL025C), amino acid transporter AGP1: chromatin immunoprecipitation-chip, cellular response to heat
- CIT2 (YCR005C), citrate (Si)-synthase CIT2: chromatin immunoprecipitation-chip, cellular response to heat
- ADP1 (YCR011C), putative ATP-dependent permease ADP1: chromatin immunoprecipitation-chip, cellular response to heat
- CTO1 (YCR015C), Cto1p: chromatin immunoprecipitation-chip, cellular response to heat
- HSP30 (YCR021C), Hsp30p: chromatin immunoprecipitation-chip, cellular response to heat
- EMA35 (YCR100C), Ema35p: chromatin immunoprecipitation-chip, cellular response to heat
- GPD1 (YDL022W), glycerol-3-phosphate dehydrogenase (NAD(+)) GPD1: chromatin immunoprecipitation-chip, cellular response to heat
- RTK1 (YDL025C), putative serine/threonine protein kinase RTK1: chromatin immunoprecipitation-chip, cellular response to heat
- PSA1 (YDL055C), mannose-1-phosphate guanylyltransferase: chromatin immunoprecipitation-chip, cellular response to heat
- YDL124W, aldo-keto reductase superfamily protein: chromatin immunoprecipitation-chip, cellular response to heat
- HNT1 (YDL125C), adenosine 5'-monophosphoramidase: chromatin immunoprecipitation-chip, cellular response to heat
- CDC48 (YDL126C), AAA family ATPase CDC48: chromatin immunoprecipitation-chip, cellular response to heat
- RPP1B (YDL130W), ribosomal protein P1 RPP1B: chromatin immunoprecipitation-chip, cellular response to heat
- UGA3 (YDL170W), Uga3p: chromatin immunoprecipitation-chip, cellular response to heat
- AIT1 (YDL180W), Ait1p: chromatin immunoprecipitation-chip, cellular response to heat
- SEC31 (YDL195W), Sec31p: chromatin immunoprecipitation-chip, cellular response to heat
- RCR2 (YDR003W), Rcr2p: chromatin immunoprecipitation-chip, cellular response to heat
- KRS1 (YDR037W), lysine--tRNA ligase KRS1: chromatin immunoprecipitation-chip, cellular response to heat
- RSM10 (YDR041W), mitochondrial 37S ribosomal protein uS10m RSM10: chromatin immunoprecipitation-chip, cellular response to heat
- BAP3 (YDR046C), amino acid transporter BAP3: chromatin immunoprecipitation-chip, cellular response to heat
- TPI1 (YDR050C), triose-phosphate isomerase TPI1: chromatin immunoprecipitation-chip, cellular response to heat
- CDC34 (YDR054C), SCF E2 ubiquitin-protein ligase catalytic subunit CDC34: chromatin immunoprecipitation-chip, cellular response to heat
- SED1 (YDR077W), Sed1p: chromatin immunoprecipitation-chip, cellular response to heat
- PET100 (YDR079W), Pet100p: chromatin immunoprecipitation-chip, cellular response to heat
- RRP8 (YDR083W), 25S rRNA (adenine645-N1)-methyltransferase: chromatin immunoprecipitation-chip, cellular response to heat
- INO2 (YDR123C), Ino2p: chromatin immunoprecipitation-chip, cellular response to heat
- ENT5 (YDR153C), Ent5p: chromatin immunoprecipitation-chip, cellular response to heat
- CPR1 (YDR155C), peptidylprolyl isomerase CPR1: chromatin immunoprecipitation-chip, cellular response to heat
- RPA14 (YDR156W), DNA-directed RNA polymerase I subunit RPA14: chromatin immunoprecipitation-chip, cellular response to heat
- HSP42 (YDR171W), heat shock protein HSP42: chromatin immunoprecipitation-chip, cellular response to heat
- ARG82 (YDR173C), inositol polyphosphate multikinase: chromatin immunoprecipitation-chip, cellular response to heat
- HMO1 (YDR174W), Hmo1p: chromatin immunoprecipitation-chip, cellular response to heat
- MSS116 (YDR194C), ATP-dependent RNA helicase: chromatin immunoprecipitation-chip, cellular response to heat
- REF2 (YDR195W), RNA-processing protein REF2: chromatin immunoprecipitation-chip, cellular response to heat
- CBS2 (YDR197W), Cbs2p: chromatin immunoprecipitation-chip, cellular response to heat
- CPP2 (YDR210W), cysteine-rich palmitoylated domain-containing protein CPP2: chromatin immunoprecipitation-chip, cellular response to heat
- UPC2 (YDR213W), Upc2p: chromatin immunoprecipitation-chip, cellular response to heat
- AHA1 (YDR214W), Aha1p: chromatin immunoprecipitation-chip, cellular response to heat
- YDR222W, uncharacterized protein: chromatin immunoprecipitation-chip, cellular response to heat
- HSP78 (YDR258C), chaperone ATPase HSP78: chromatin immunoprecipitation-chip, cellular response to heat
- PMP3 (YDR276C), Pmp3p: chromatin immunoprecipitation-chip, cellular response to heat
- CPR5 (YDR304C), peptidylprolyl isomerase family protein CPR5: chromatin immunoprecipitation-chip, cellular response to heat
- FCF1 (YDR339C), rRNA-processing protein FCF1: chromatin immunoprecipitation-chip, cellular response to heat
- HXT3 (YDR345C), hexose transporter HXT3: chromatin immunoprecipitation-chip, cellular response to heat
- ATP22 (YDR350C), Atp22p: chromatin immunoprecipitation-chip, cellular response to heat
- CNL1 (YDR357C), Cnl1p: chromatin immunoprecipitation-chip, cellular response to heat
- GGA1 (YDR358W), ubiquitin-binding protein: chromatin immunoprecipitation-chip, cellular response to heat
- SEM1 (YDR363W-A), proteasome regulatory particle lid subunit SEM1: chromatin immunoprecipitation-chip, cellular response to heat
- SDH6 (YDR379C-A), Sdh6p: chromatin immunoprecipitation-chip, cellular response to heat
- ARO10 (YDR380W), phenylpyruvate decarboxylase ARO10: chromatin immunoprecipitation-chip, cellular response to heat
- YRA1 (YDR381W), RNA-binding protein YRA1: chromatin immunoprecipitation-chip, cellular response to heat
- RPS17B (YDR447C), 40S ribosomal protein eS17 RPS17B: chromatin immunoprecipitation-chip, cellular response to heat
- ADA2 (YDR448W), chromatin-binding transcription regulator ADA2: chromatin immunoprecipitation-chip, cellular response to heat
- LCD1 (YDR499W), Lcd1p: chromatin immunoprecipitation-chip, cellular response to heat
- PMP2 (YEL017C-A), proteolipid ATPase: chromatin immunoprecipitation-chip, cellular response to heat
- IES6 (YEL044W), Ies6p: chromatin immunoprecipitation-chip, cellular response to heat
- SOM1 (YEL059C-A), Som1p: chromatin immunoprecipitation-chip, cellular response to heat
- DLD3 (YEL071W), D-lactate dehydrogenase: chromatin immunoprecipitation-chip, cellular response to heat
- YER034W, uncharacterized protein: chromatin immunoprecipitation-chip, cellular response to heat
- EDC2 (YER035W), Edc2p: chromatin immunoprecipitation-chip, cellular response to heat
- HMF1 (YER057C), putative isoleucine biosynthesis protein HMF1: chromatin immunoprecipitation-chip, cellular response to heat
- CEM1 (YER061C), fatty acid synthase CEM1: chromatin immunoprecipitation-chip, cellular response to heat
- VHR2 (YER064C), Vhr2p: chromatin immunoprecipitation-chip, cellular response to heat
- YER079W, uncharacterized protein: chromatin immunoprecipitation-chip, cellular response to heat
- PTC2 (YER089C), type 2C protein phosphatase PTC2: chromatin immunoprecipitation-chip, cellular response to heat
- UBC6 (YER100W), E2 ubiquitin-conjugating protein UBC6: chromatin immunoprecipitation-chip, cellular response to heat
- SSA4 (YER103W), Hsp70 family chaperone SSA4: chromatin immunoprecipitation-chip, cellular response to heat
- SCC4 (YER147C), cohesin-loading factor complex subunit SCC4: chromatin immunoprecipitation-chip, cellular response to heat
- SPI1 (YER150W), Spi1p: chromatin immunoprecipitation-chip, cellular response to heat
- YER158C, uncharacterized protein: chromatin immunoprecipitation-chip, cellular response to heat
- BMH1 (YER177W), 14-3-3 family protein BMH1: chromatin immunoprecipitation-chip, cellular response to heat
- MDJ1 (YFL016C), Mdj1p: chromatin immunoprecipitation-chip, cellular response to heat
- OTU1 (YFL044C), ubiquitin-specific protease OTU1: chromatin immunoprecipitation-chip, cellular response to heat
- AGP3 (YFL055W), amino acid permease AGP3: chromatin immunoprecipitation-chip, cellular response to heat
- AAD6 (YFL056C), pseudo: chromatin immunoprecipitation-chip, cellular response to heat
- DDI2 (YFL061W), cyanamide hydratase: chromatin immunoprecipitation-chip, cellular response to heat
- DUG1 (YFR044C), metallodipeptidase: chromatin immunoprecipitation-chip, cellular response to heat
- RPN12 (YFR052W), proteasome regulatory particle lid subunit RPN12: chromatin immunoprecipitation-chip, cellular response to heat
- YGL006W-A, uncharacterized protein: chromatin immunoprecipitation-chip, cellular response to heat
- YGL007C-A, uncharacterized protein: chromatin immunoprecipitation-chip, cellular response to heat
- ERG4 (YGL012W), delta(24(24(1)))-sterol reductase: chromatin immunoprecipitation-chip, cellular response to heat
- VIR1 (YGL036W), Vir1p: chromatin immunoprecipitation-chip, cellular response to heat
- PNC1 (YGL037C), nicotinamidase: chromatin immunoprecipitation-chip, cellular response to heat
- RAD6 (YGL058W), E2 ubiquitin-conjugating protein RAD6: chromatin immunoprecipitation-chip, cellular response to heat
- PYC1 (YGL062W), pyruvate carboxylase 1: chromatin immunoprecipitation-chip, cellular response to heat
- MRH4 (YGL064C), ATP-dependent RNA helicase: chromatin immunoprecipitation-chip, cellular response to heat
- MRF1 (YGL143C), Mrf1p: chromatin immunoprecipitation-chip, cellular response to heat
- YIP5 (YGL161C), Yip5p: chromatin immunoprecipitation-chip, cellular response to heat
- CUP2 (YGL166W), Cup2p: chromatin immunoprecipitation-chip, cellular response to heat
- ATG1 (YGL180W), serine/threonine protein kinase ATG1: chromatin immunoprecipitation-chip, cellular response to heat
- SIP2 (YGL208W), Sip2p: chromatin immunoprecipitation-chip, cellular response to heat
- VID30 (YGL227W), glucose-induced degradation complex subunit VID30: chromatin immunoprecipitation-chip, cellular response to heat
- FZF1 (YGL254W), Fzf1p: chromatin immunoprecipitation-chip, cellular response to heat
- SNU71 (YGR013W), Snu71p: chromatin immunoprecipitation-chip, cellular response to heat
- SCM4 (YGR049W), Scm4p: chromatin immunoprecipitation-chip, cellular response to heat
- PAC10 (YGR078C), tubulin-binding prefolding complex subunit PAC10: chromatin immunoprecipitation-chip, cellular response to heat
- PIL1 (YGR086C), lipid-binding protein PIL1: chromatin immunoprecipitation-chip, cellular response to heat
- CLD1 (YGR110W), carboxylic ester hydrolase: chromatin immunoprecipitation-chip, cellular response to heat
- YGR121W-A, uncharacterized protein: chromatin immunoprecipitation-chip, cellular response to heat
- BTN2 (YGR142W), Btn2p: chromatin immunoprecipitation-chip, cellular response to heat
- ECL1 (YGR146C), Ecl1p: chromatin immunoprecipitation-chip, cellular response to heat
- YGR146C-A, uncharacterized protein: chromatin immunoprecipitation-chip, cellular response to heat
- RTS3 (YGR161C), Rts3p: chromatin immunoprecipitation-chip, cellular response to heat
- YGR161W-C, uncharacterized protein: chromatin immunoprecipitation-chip, cellular response to heat
- TIF4631 (YGR162W), translation initiation factor eIF4G: chromatin immunoprecipitation-chip, cellular response to heat
- PSD2 (YGR170W), phosphatidylserine decarboxylase 2: chromatin immunoprecipitation-chip, cellular response to heat
- TDH3 (YGR192C), glyceraldehyde-3-phosphate dehydrogenase (phosphorylating) TDH3: chromatin immunoprecipitation-chip, cellular response to heat
- YPP1 (YGR198W), Ypp1p: chromatin immunoprecipitation-chip, cellular response to heat
- YCH1 (YGR203W), phosphatase YCH1: chromatin immunoprecipitation-chip, cellular response to heat
- YGR210C, uncharacterized protein: chromatin immunoprecipitation-chip, cellular response to heat
- ZPR1 (YGR211W), zinc finger-containing protein ZPR1: chromatin immunoprecipitation-chip, cellular response to heat
- RTA1 (YGR213C), Rta1p: chromatin immunoprecipitation-chip, cellular response to heat
- PHB2 (YGR231C), prohibitin subunit PHB2: chromatin immunoprecipitation-chip, cellular response to heat
- NAS6 (YGR232W), Nas6p: chromatin immunoprecipitation-chip, cellular response to heat
- MPC3 (YGR243W), mitochondrial pyruvate carrier: chromatin immunoprecipitation-chip, cellular response to heat
- LSC2 (YGR244C), succinate--CoA ligase (GDP-forming) subunit beta: chromatin immunoprecipitation-chip, cellular response to heat
- ENO1 (YGR254W), phosphopyruvate hydratase ENO1: chromatin immunoprecipitation-chip, cellular response to heat
- TNA1 (YGR260W), Tna1p: chromatin immunoprecipitation-chip, cellular response to heat
- MES1 (YGR264C), methionine--tRNA ligase MES1: chromatin immunoprecipitation-chip, cellular response to heat
- YOR1 (YGR281W), ATP-binding cassette transporter YOR1: chromatin immunoprecipitation-chip, cellular response to heat
- STE20 (YHL007C), mitogen-activated protein kinase kinase kinase kinase STE20: chromatin immunoprecipitation-chip, cellular response to heat
- YHL008C, uncharacterized protein: chromatin immunoprecipitation-chip, cellular response to heat
- OTU2 (YHL013C), deubiquitinase OTU2: chromatin immunoprecipitation-chip, cellular response to heat
- RIM101 (YHL027W), alkaline-responsive transcriptional regulator RIM101: chromatin immunoprecipitation-chip, cellular response to heat
- RPL8A (YHL033C), 60S ribosomal protein eL8 RPL8A: chromatin immunoprecipitation-chip, cellular response to heat
- SOD2 (YHR008C), superoxide dismutase SOD2: chromatin immunoprecipitation-chip, cellular response to heat
- MIP6 (YHR015W), Mip6p: chromatin immunoprecipitation-chip, cellular response to heat
- DED81 (YHR019C), asparagine--tRNA ligase DED81: chromatin immunoprecipitation-chip, cellular response to heat
- YHR020W, proline--tRNA ligase: chromatin immunoprecipitation-chip, cellular response to heat
- YHK8 (YHR048W), Yhk8p: chromatin immunoprecipitation-chip, cellular response to heat
- CPR2 (YHR057C), peptidylprolyl isomerase CPR2: chromatin immunoprecipitation-chip, cellular response to heat
- KSP1 (YHR082C), putative serine/threonine protein kinase KSP1: chromatin immunoprecipitation-chip, cellular response to heat
- HXT1 (YHR094C), hexose transporter HXT1: chromatin immunoprecipitation-chip, cellular response to heat
- CTM1 (YHR109W), cytochrome c lysine N-methyltransferase: chromatin immunoprecipitation-chip, cellular response to heat
- ERP5 (YHR110W), Erp5p: chromatin immunoprecipitation-chip, cellular response to heat
- ARO9 (YHR137W), aromatic-amino-acid:2-oxoglutarate transaminase: chromatin immunoprecipitation-chip, cellular response to heat
- DCD1 (YHR144C), deoxycytidine monophosphate deaminase: chromatin immunoprecipitation-chip, cellular response to heat
- MPC2 (YHR162W), mitochondrial pyruvate carrier: chromatin immunoprecipitation-chip, cellular response to heat
- ENO2 (YHR174W), phosphopyruvate hydratase ENO2: chromatin immunoprecipitation-chip, cellular response to heat
- OYE2 (YHR179W), NADPH dehydrogenase: chromatin immunoprecipitation-chip, cellular response to heat
- RPL2B (YIL018W), 60S ribosomal protein uL2 RPL2B: chromatin immunoprecipitation-chip, cellular response to heat
- YKE4 (YIL023C), Zn(2+) transporter YKE4: chromatin immunoprecipitation-chip, cellular response to heat
- GPP1 (YIL053W), glycerol-1-phosphatase GPP1: chromatin immunoprecipitation-chip, cellular response to heat
- RNR3 (YIL066C), ribonucleotide-diphosphate reductase subunit RNR3: chromatin immunoprecipitation-chip, cellular response to heat
- RCI37 (YIL077C), Rci37p: chromatin immunoprecipitation-chip, cellular response to heat
- HIS5 (YIL116W), histidinol-phosphate transaminase: chromatin immunoprecipitation-chip, cellular response to heat
- PRM5 (YIL117C), pheromone-regulated protein PRM5: chromatin immunoprecipitation-chip, cellular response to heat
- STH1 (YIL126W), RSC chromatin remodeling complex ATPase subunit STH1: chromatin immunoprecipitation-chip, cellular response to heat
- NDC80 (YIL144W), kinetochore-associated Ndc80 complex subunit NDC80: chromatin immunoprecipitation-chip, cellular response to heat
- ATG32 (YIL146C), mitophagy protein ATG32: chromatin immunoprecipitation-chip, cellular response to heat
- MGA2 (YIR033W), Mga2p: chromatin immunoprecipitation-chip, cellular response to heat
- TPH3 (YJL016W), Tph3p: chromatin immunoprecipitation-chip, cellular response to heat
- MAD2 (YJL030W), spindle checkpoint protein MAD2: chromatin immunoprecipitation-chip, cellular response to heat
- KAR2 (YJL034W), Hsp70 family ATPase KAR2: chromatin immunoprecipitation-chip, cellular response to heat
- TAD2 (YJL035C), tRNA(adenine34) deaminase: chromatin immunoprecipitation-chip, cellular response to heat
- SNX4 (YJL036W), Snx4p: chromatin immunoprecipitation-chip, cellular response to heat

Regulator gene: YLR071C, Rgr1p
